Kinetic measurements of one enzymatic reaction
Escherichia coli: beta-phosphoglucomutase (EC 5.4.2.6), ycjU (P77366). Source: Discovery of a Kojibiose Phosphorylase in Escherichia coli K-12 (PMID 29684280).
  forward direction; activated by alpha-D-Glucose 1,6-bisphosphate; recombinant; 30 °C; concentration(alpha-D-Glucose 1,6-bisphosphate) 0.0001 M, Keq 24 ± 3, concentration(beta-D-Allose 1-phosphate) 0.002 M, kcat 10.5 ± 0.2 s^-1, concentration(unknown compound) 1e-06 M

Reaction: beta-D-Allose 1-phosphate <-> D-Allose 6-phosphate (SABIO-RK)